Target: CBX2
Organism: Homo sapiens
Identifier: Q14781
Protein name: Chromobox protein homolog 2

Regulation collected from pathway and interaction resources:
EGR1 (Early growth response protein 1) regulates transcription of CBX2 [HOCOMOCO, PAZAR, DoRothEA confidence C; PMID 20690147]
FOXP3 (Forkhead box protein P3) regulates transcription of CBX2 [HTRIdb; PMID 20554955]
hsa-miR-149* targets the mRNA of CBX2 [miRTarBase; PMID 37954123]
Binding partners, no direction known: BMI1 [HINT, InnateDB; PMID 33961781, 34316702, 24457600]; H3C3 [DIP, Lit-BM-17, SPIKE; PMID 18927235, 25281560, 11242053]; KRTAP4-12 [HPRD, SPIKE; PMID 16189514, 16713569]; MDFI [HPRD, HuRI, IntAct, SPIKE; PMID 16189514, 19060904, 16713569]; RNF2 [DIP, HINT, InnateDB, Lit-BM-17; PMID 18927235, 26496610, 31093962, 24457600, 21282530, 27705803]

Intercellular roles and location: intracellular